Reaction: 11-Deoxycorticosterone + CYP21A2 <-> Enzyme-ligand complex (SABIO-RK)

Homo sapiens: steroid 21-monooxygenase (EC 1.14.14.16), CYP21A2 (P08686). Source: Human Cytochrome P450 21A2, the Major Steroid 21-Hydroxylase: STRUCTURE OF THE ENZYME·PROGESTERONE SUBSTRATE COMPLEX AND RATE-LIMITING C-H BOND CLEAVAGE (PMID 25855791).
  11-Deoxycorticosterone + CYP21A2 => Enzyme-ligand complex
  CYP21A2 + 11-Deoxycorticosterone => Enzyme-ligand complex